Target: SEC61A2
Organism: Homo sapiens
Identifier: Q9H9S3
Protein name: Protein transport protein Sec61 subunit alpha isoform 2

Regulation collected from pathway and interaction resources:
MYC (Myc proto-oncogene protein) inhibits SEC61A2 [SPIKE; PMID 17093053]
FOXP3 (Forkhead box protein P3) regulates transcription of SEC61A2 [HTRIdb; PMID 20554955]
Binding partners, no direction known: CFTR [HINT, SPIKE; PMID 17110338, 26618866, 17145710]

Intercellular roles and location: intracellular, transmembrane